Regulation pathways of C
Clostridioides difficile Biology: Sporulation, Germination, and Corresponding Therapies for C. difficile Infection. Duolong Zhu, et al. Front Cell Infect Microbiol. 2018;8:29. PMC5809512, F3

Regulation pathways of C. difficile spore germination. This figure was drawn based on the references (Paredes-Sabja et al., ; Fimlaid et al., ). Regulation of box GerG, GerS, CspA, and SpoVAC texted in red were drawn in this figure based on the recent advances in C. difficile spore germination. GerS, GerG, and SpoVAC proteins were characterized by Shen group, recently (Fimlaid et al., ; Donnelly et al., , ). CspC-germinant receptor and completion of germination were scheduled in the orange boxes. Black arrows indicate the regulatory relationship between the factors has been confirmed, dashed arrows indicate the regulatory relationship between the factors has not been tested. Thick black/red arrow indicates central signal pathway in germination progress. Question marks indicate that there is suggestive, but no conclusive experimental evidence.
